MNXR205122: reaction in the MetaNetX namespace

Reaction: 1-(11Z,14Z-eicosadienoyl)-glycero-3-phosphate (MNXM1370733) + CoA (MNXM727276) = (11Z,14Z)-eicosadienoyl-CoA (MNXM1371294) + 2 H(+) (MNXM1) + sn-glycerol 3-phosphate (MNXM66)
Mass and charge balanced.

The same reaction in each source database:
- VMH HMR_0542: Glycerol 3-phosphate + cis,cis-11,14-eicosadienoyl-CoA => Coenzyme A + 1-(11Z,14Z-Eicosadienoyl)-Glycero-3-Phosphate
